3-oxodecanedioyl-CoA (cpd40705) in ModelSEED biochemistry

formula C31H45N7O20P3S, charge -5; SMILES CC(C)(COP(=O)([O-])OP(=O)([O-])OC[C@H]1O[C@@H](n2cnc3c(N)ncnc32)[C@H](O)[C@@H]1OP(=O)([O-])[O-])[C@@H](O)C(=O)NCCC(=O)NCCSC(=O)CC(=O)CCCCCCC(=O)[O-]; InChIKey KWGOAMVVCDRMMC-PVMJKYSESA-I

Synonyms: 3'-phosphonatoadenosine 5'-{3-[(3R)-4-({3-[(2-{[9-carboxylato-3-oxononanoyl]sulfanyl}ethyl)amino]-3-oxopropyl}amino)-3-hydroxy-2,2-dimethyl-4-oxobutyl] diphosphate}; 3-ketodecanedioyl-CoA(5-); 3-ketodecanedioyl-coenzyme A(5-); 3-oxodecanedioyl-coenzyme A(5-)

ChEBI 76349

Formed in:
- NAD + (3S)-hydroxydecanedioyl-CoA <=> NADH + H+ + 3-oxodecanedioyl-CoA (rxn50942)
Consumed in:
- CoA + 3-oxodecanedioyl-CoA <=> Acetyl-CoA + octanedioyl-CoA (rxn50943)